A KEGG ortholog group

This ortholog is C-type lectin domain family 5 member A.
KEGG ortholog K10073
Symbol: CLEC5A

Genes in model organisms:
Homo sapiens (human): CLEC5A
Rattus norvegicus (rat): Clec5a
